OBSCN: pathway-derived functional interactions
Reactome functional interaction network. Organism: Homo sapiens.

- OBSCN acts on [activation, catalysis] RHOA.
- OBSCN acts on [catalysis] RAC1, RHOB, RHOC, RHOQ.